Endocytic Regulation of TGFB/BMP SignalingActivation of TGFB family receptors by ligand binding (i) leads to formation of receptor oligomers, receptor phosphorylation, and internalization (ii)
Structural Basis for Specific Interaction of TGFβ Signaling Regulators SARA/Endofin with HD-PTP. Deepankar Gahloth, et al. Structure. 2017 Jul 5;25(7):1011-1024.e4. PMC5501724, F8

Model of Endocytic Regulation of TGFβ/BMP SignalingActivation of TGFβ family receptors by ligand binding (i) leads to formation of receptor oligomers, receptor phosphorylation, and internalization (ii). As the activated receptor complexes are targeted to the endosome they recruit SARA/endofin (iii), which bind the HD-PTP Bro1 domain to prevent receptors engaging the ESCRT pathway. SARA/endofin recruit R-Smads to the receptor complex (iv), leading to R-Smad phosphorylation and subsequent binding to the co-Smad, Smad4, allowing transcriptional regulation. Dephosphorylated receptors either fail to engage with or are released from SARA/endofin, allowing HD-PTP to then recruit CHMP4/ESCRT-III (v) to target receptors to ILVs (vi) and ultimately toward lysosomal degradation. Interaction between HD-PTP and ESCRT-0 may provide an intermediate step prior to CHMP4 recruitment, and it is likely that receptor ubiquitination promotes its engagement with ESCRTs. These details are not shown.

Candidate Homo sapiens genes, from OCR of the figure and alias matching: BMP1, BMP2, BMP3, BMP4, BMP5, BMP6, BMP7, BMP8A, BMP8B, BMP10, BMP15, GDF1, GDF2, GDF3, GDF5, GDF6, GDF7, TGFB1, TGFB2, TGFB3, SMAD4, ZFYVE9, SAR1A, PTPN23, CHMP4A
